Reaction: Iridotrial = 7-deoxyloganin
Not balanced or not checked.

The same reaction in each source database:
- ModelSEED: Iridotrial = Deoxyloganin

Names: R05090

Source identifiers: ModelSEED rxn03450
MetaNetX MNXR149115
